Organism: Homo sapiens
Cofactors: Heme
EC: 1.14.99.9; 4.1.2.30

Reactions catalysed
17a-Hydroxypregnenolone => Dehydroepiandrosterone
17-Hydroxyprogesterone => Androstenedione
21-Deoxycortisol + Water + Acceptor => 11b-Hydroxyprogesterone + Oxygen + Reduced acceptor
Progesterone + Oxygen + Reduced acceptor => 17-Hydroxyprogesterone + Water + Acceptor
Pregnenolone + Oxygen + Reduced acceptor => 17a-Hydroxypregnenolone + Water + Acceptor
20α-Hydroxycholesterol + Oxygen + NADPH + Hydrogen Ion => 17a,20a-Dihydroxycholesterol + Water + NADP

Function
Conversion of pregnenolone and progesterone to their 17-alpha-hydroxylated products and subsequently to dehydroepiandrosterone (DHEA) and androstenedione. Catalyzes both the 17-alpha-hydroxylation and the 17,20-lyase reaction. Involved in sexual development during fetal life and at puberty.

Enzyme or complex: Steroid 17-alpha-hydroxylase/17,20 lyase (CYP17A1, UniProt P05093)